Relations of Homo sapiens diclofenac in Comparative Toxicogenomics Database, through Pathway Commons

diclofenac is used to produce 4'-hydroxydiclofenac.